WAS/F (Wiskott-Aldrich syndrome like protein family)
Signalling relations curated in SPIKE. Organism: Homo sapiens.
Arp2/3 complex nucleation promoting factor (NPFs) perform at least two essential roles in nucleation. First, they trigger conformational changes in Arp2/3 complex that bring its actin-related protein subunits (Arp2 and Arp3) into close register, possibly to mimic an actin dimer. Second, they recruit 1-2 actin monomers, which is a critical step in nucleation since Arp2/3 complex alone binds very weakly to monomers. 

Family with members: WASF1, WAS, WASF2, WASF3, WASL